Pathway figure: Metabolic engineering of E
Paper: In vivo selection for the directed evolution of L-rhamnulose aldolase from L-rhamnulose-1-phosphate aldolase (RhaD). Masakazu Sugiyama, et al. Bioorg Med Chem. ;15(17):5905-5911. PMC1992742, F2

Caption: Metabolic engineering of E. coli rhamnose pathway for in vivo selection development
